Cysteine formation from homocysteine

Organism: Homo sapiens
Source: Reactome R-HSA-1614603; GO: transsulfuration (GO:0019346)

Transsulfuration is the interconversion of homocysteine and cysteine, and it fully takes place in bacteria and some plants and fungi. Animals however have only one direction of this bidirectional path, the synthesis of cysteine from homocysteine via cystathionine. Because excess cysteine is degraded to hydrogen sulfide, which is now known as a neuromodulator and smooth muscle relaxant, this pathway is also the main source of its production, which takes place in the cytosol, as well as in extracellular space (Dominy & Stipanuk 2004, Bearden et al. 2010).
References, PMID: 20817827, 15497768

Part of: Sulfur amino acid metabolism

Steps in order:

(1) L-homocysteine + L-serine => H2O + L,L-cystathionine
Reaction: Ser + HCYS => L-Cystathionine + H2O
Compartment: cytosol
Enzyme or catalyst: PXLP-K119-CBS tetramer, cystathionine beta-synthase activity (EC 4.2.1.22)
The first step of homocysteine conversion to cysteine is catalyzed by cystathionine beta-lyase, which adds a serine molecule to the substrate. The enzyme is a tetramer with two heme molecules as cofactor (Janosik et al. 2001). CBS also utilises pyridoxal 5'-phosphate (PXLP) as cofactor, at the evolutionarily conserved Lys119 residue (Kery et al. 1999). The cystathionine beta-synthase-like protein (CBSL) is thought to function like CBS.
Where:
  Ser = L-serine zwitterion
  HCYS = L-homocysteine zwitterion
  L-Cystathionine = L-cystathionine dizwitterion
  PXLP-K119-CBS tetramer = complex of 2 ferroheme, 4 PXLP-K119-CBS
  ferroheme = ferroheme b(2-)
  PXLP-K119-CBS: with N6-pyridoxal phosphate-L-lysine at 119
References, PMID: 10052942, 11524006
Follows, from another pathway: AHCY:NAD+ tetramer hydrolyses AdoHcy (in Sulfur amino acid metabolism)
Leads to: step 2

(2) PXLP-K212-CTH cleaves L-Cystathionine
Reaction: L-Cystathionine + H2O => NH4+ + 2OBUTA + L-Cys
Compartment: cytosol
Enzyme or catalyst: PXLP-K212-CTH tetramer, cystathionine gamma-lyase activity (EC 4.4.1.1)
Cystathionine is cleaved to cysteine, oxobutanoate, and ammonia by the alpha,gamma-elimination activity of cystathionine gamma-lyase (CTH). CTH utilises pyridoxal 5'-phosphate (PXLP) as cofactor (Chiku et al. 2009, Steegborn et al. 1999).
Where:
  2OBUTA = 2-oxobutanoate
  L-Cys = L-cysteine zwitterion
  PXLP-K212-CTH tetramer = complex of 4 PXLP-K212-CTH
  PXLP-K212-CTH: with N6-pyridoxal phosphate-L-lysine at 212
References, PMID: 19261609, 10212249
Leads on, in another pathway, to: Cysteine is degraded to pyruvate and H2S (in Degradation of cysteine and homocysteine); Excess cysteine yields lanthionine and H2S (in Degradation of cysteine and homocysteine); CDO1:Fe2+ oxidises L-Cys to 3-Sulfinoalanine (in Degradation of cysteine and homocysteine)

Genes (2): CBS, CTH